Relations of Homo sapiens ENOX1 in Comparative Toxicogenomics Database, through Pathway Commons
Gene-to-gene relations here were derived automatically, often by joining two papers through a shared chemical. They need not mean that one gene acts on the other.

ENOX1 has its expression controlled by NOG [PMID 27188386]; TP53 [PMID 19363521].
ENOX1 is affected by (-)-demecolcine [PMID 23649840]; 2-palmitoylglycerol [PMID 37199045]; 3-chloropropane-1,2-diol [PMID 35690182]; 4,4'-sulfonyldiphenol [PMID 31601247]; 5-aza-2'-deoxycytidine [PMID 19363521]; 8-Br-cAMP [PMID 20147733]; Lasiocarpine [PMID 32234424, 35690182]; N-Nitrosopyrrolidine [PMID 32234424, 35690182]; O-methyleugenol [PMID 32234424, 35690182]; Vincristine [PMID 23649840]; aflatoxin B1 [PMID 20106945, 22100608, 27153756, 30157460, 32234424, 35690182]; benzo[a]pyrene [PMID 27901495, 30157460, 32234424, 35690182]; benzo[a]pyrene diol epoxide I [PMID 19150397]; bisphenol A [PMID 31601247]; carbamazepine [PMID 25979313]; clothianidin [PMID 35690182]; dexamethasone [PMID 25047013]; dorsomorphin [PMID 27188386]; doxorubicin [PMID 29803840]; melphalan [PMID 22363485]; panobinostat [PMID 27188386]; paracetamol [PMID 29067470]; perfluorooctanoic acid [PMID 35690182]; phenylmercury acetate [PMID 26272509, 27188386]; propanal [PMID 26079696].
ENOX1 is affected by trichostatin A [PMID 24935251]; valproic acid [PMID 17292431, 23179753, 24383497, 25192806, 25979313, 26272509 and 3 more].